ZZZ3 (zinc finger, ZZ-type containing 3)
Signalling relations curated in SPIKE. Organism: Homo sapiens.

Member of: ATAC-type  (complex); ATAC-(p/CAF) (complex)
Upstream: ATM regulates (effect not stated) ZZZ3 by phosphorylation [Matsuoka 2007, PMID 17525332]
Upstream: MYC activates (+) ZZZ3 by transcription regulation. MYC putative target genes [Zeller 2006, PMID 17093053]